CYP3A4: innate immunity interactions
Curated in InnateDB. Organism: Homo sapiens.

CYP3A4 physically associates with NLRP3 gene (physical association). chromatin immunoprecipitation assay, endothelial cell, umbilical vein endothelial cell line, PMID 25202020